Enzyme: 5-methyl-1-naphthoate 3-hydroxylase
EC 1.14.13.189
Class: Oxidoreductases > Acting on paired donors, with incorporation or reduction of molecular oxygen > With NADH or NADPH as one donor, and incorporation of one atom of oxygen into the other donor
Systematic name: 5-methyl-1-naphthoate,NADPH:oxygen oxidoreductase (3-hydroxylating)
Also called: AziB1

Reaction:
* 5-methyl-1-naphthoate + NADPH + H+ + O2 = 3-hydroxy-5-methyl-1-naphthoate + NADP+ + H2O

Reactions in KEGG:
* 5-Methyl-1-naphthoate + NADPH + H+ + Oxygen <=> 3-Hydroxy-5-methyl-1-naphthoate + NADP+ + H2O (R10725)

Substrates:
* 5-methyl-1-naphthoate; NADPH; H+; O2

Products:
* 3-hydroxy-5-methyl-1-naphthoate; NADP+; H2O

Comment:
* The enzyme from the bacterium Streptomyces sahachiroi is involved in the biosynthesis of 3-methoxy-5-methyl-1-naphthoate, a component of of the the antitumor antibiotic azinomycin B.

Orthologs:
* 5-methyl-1-naphthoate 3-hydroxylase (aziB1, K21376)

History:
* EC 1.14.13.189 created 2014

References:
* Ding W et al. Biosynthesis of 3-methoxy-5-methyl naphthoic acid and its incorporation into the antitumor antibiotic azinomycin B. Mol Biosyst 6:1071-81 (2010) PMID:20485749
